Fbl: innate immunity interactions
Curated in InnateDB. Organism: Mus musculus.

- Eed interacts with Fbl (physical association). coimmunoprecipitation, stem cell, embryo, PMID 24457600; affinity chromatography technology, PMID 24457600